(14R,15S)-epoxy-(5Z,8Z,11Z)-eicosatrienoate (cpd37328) in ModelSEED biochemistry

formula C20H31O3, charge -1; SMILES CCCCC[C@@H]1O[C@@H]1C/C=C\C/C=C\C/C=C\CCCC(=O)[O-]; InChIKey JBSCUHKPLGKXKH-LLZJRKGESA-M

Synonyms: (14R,15S)-EpETrE(1-); (14R,15S)-epoxy-(5Z,8Z,11Z)-icosatrienoate; (5Z,8Z,11Z)-13-[(2R,3S)-3-pentyloxiran-2-yl]trideca-5,8,11-trienoate

ChEBI 131965

Formed in:
- O2 + Arachidonate + reduced [NADPH--hemoprotein reductase] <=> H2O + H+ + (14R,15S)-epoxy-(5Z,8Z,11Z)-eicosatrienoate + oxidized [NADPH--hemoprotein reductase] (rxn52848)
Consumed in:
- O2 + (14R,15S)-epoxy-(5Z,8Z,11Z)-eicosatrienoate => (12S)-hydroperoxy-(14R,15S)-epoxy-(5Z,8Z,10E)-eicosatrienoate (rxn52926)
- O2 + (14R,15S)-epoxy-(5Z,8Z,11Z)-eicosatrienoate => (5S)-hydroperoxy-(14R,15S)-epoxy-(6E,8Z,11Z)-eicosatrienoate (rxn52927)
- H2O + (14R,15S)-epoxy-(5Z,8Z,11Z)-eicosatrienoate <=> (14R,15R)-dihydroxy-(5Z,8Z,11Z)-eicosatrienoate (rxn53610)
- H2O + (14R,15S)-epoxy-(5Z,8Z,11Z)-eicosatrienoate <=> (14S,15S)-dihydroxy-(5Z,8Z,11Z)-eicosatrienoate (rxn54409)